beclomethasone 17-monopropionate
Homo sapiens, Comparative Toxicogenomics Database, MeSH C065857

Beclomethasone 17-monopropionate results in increased expression of mRNA:
- FKBP5, TSC22D3 (PMID 23704983)
- CYP3A5 (PMID 24555085)

Beclomethasone 17-monopropionate results in decreased expression of protein:
- IL5 (PMID 10813552)

Beclomethasone 17-monopropionate results in decreased secretion of protein:
- NGF (PMID 20603167)

Beclomethasone 17-monopropionate binds to protein:
- NR3C1 (PMID 16507850)

Interactions in context:
- beclomethasone 17-monopropionate inhibits the reaction [lipopolysaccharide, E. coli O26-B6 results in increased expression of CXCL8 mRNA] (PMID 23704983)
- beclomethasone 17-monopropionate inhibits the reaction [lipopolysaccharide, E. coli O26-B6 results in increased secretion of CXCL8 protein] (PMID 23704983)
- NR3C1 mRNA promotes the reaction [beclomethasone 17-monopropionate results in increased expression of CYP3A5 mRNA] (PMID 24555085)
- beclomethasone 17-monopropionate inhibits the reaction [IL1B protein results in increased secretion of NGF protein] (PMID 20603167)
- beclomethasone 17-monopropionate inhibits the reaction [lipopolysaccharide, E. coli O26-B6 results in increased secretion of IL6 protein] (PMID 23704983)
- SLC22A3 protein results in increased susceptibility to [beclomethasone 17-monopropionate results in decreased transport of Formoterol Fumarate] (PMID 21914487)
- beclomethasone 17-monopropionate inhibits the reaction [lipopolysaccharide, E. coli O26-B6 results in increased expression of TNF mRNA] (PMID 23704983)
- beclomethasone 17-monopropionate inhibits the reaction [lipopolysaccharide, E. coli O26-B6 results in increased secretion of TNF protein] (PMID 23704983)
- beclomethasone 17-monopropionate inhibits the reaction [TNF protein results in increased expression of VCAM1 protein] (PMID 10100995)
